2,2-Dichlorooxirane (cpd10554) in ModelSEED biochemistry

formula C2H2Cl2O, charge 0, mass 112.0; SMILES ClC1(Cl)CO1; InChIKey DPVAHOUXGQHEOI-UHFFFAOYSA-N

Synonyms: 1,1-Dichloroethylene epoxide

KEGG C14857

Formed in:
- NADPH + O2 + H+ + Vinylidene chloride => H2O + NADP + 2,2-Dichlorooxirane (rxn04892, EC 1.14.14.1)
Consumed in:
- GSH + 2,2-Dichlorooxirane <=> H+ + Cl- + 2-(S-Glutathionyl)acetyl chloride (rxn04895, EC 2.5.1.18)